Drug: Edicotinib hydrochloride (USAN)
KEGG drug D11379

## Properties
Formula: C27H35N5O2. HCl
Exact mass: 497.2558
Mol weight: 498.06

## Efficacy
Anti-inflammatory, Antineoplastic, Macrophage colony-stimulating factor receptor antagonist

## Targets
CSF1R (FMS, CD115)

## Pathways of the targets
MAPK signaling pathway (hsa04010)
Cytokine-cytokine receptor interaction (hsa04060)

## Classification
Target-based classification of drugs > Cytokines and receptors > Cytokine receptors > CSF and other factor receptors > CSF1R (FMS, CD115)

## Comment
Treatment of autoimmune and malignant diseases where macrophages play an important causative role
Chemical structure group: DG03000

## Cross-references
CAS: 1559069-92-9
PubChem: 384585357
